Glutathione synthesis pathway
Glutathione Metabolism and Parkinson’s Disease. Michelle Smeyne, et al. Free Radic Biol Med. ;62:13-25. PMC3736736, F1

Glutathione synthesis pathway. Glutathione is synthesized from L-glutamate and L-cysteine in a 2-step reaction catalyzed in an ATP dependent manner by γ-glutamylcysteine ligase (GCL) (also referred to as γ-glutamylcysteine synthetase) and the addition of glycine by glutathione synthase. Glutathione can be recycled to its constitutive amino acids by γ-glutamyl-n-transferase and dipeptidase.
